Succinyl-CoA ligase

Organism: Solanum lycopersicum

Reactions catalysed
Succinyl-CoA + Phosphate + Guanosine diphosphate <=> Succinic acid + Coenzyme A + Guanosine triphosphate

Subunits
Succinyl-CoA ligase [ADP-forming] subunit alpha-2, mitochondrial (UniProt Q6DQL1), EC 6.2.1.5
Succinyl-CoA ligase [ADP-forming] subunit beta, mitochondrial (UniProt Q84LB6), EC 6.2.1.5